Curated chemical-gene interactions, Comparative Toxicogenomics Database
Organism: Phasianidae

The compound results in increased expression of protein:
- GSTA3, GSTA5 (PMID 12659720)

The compound results in decreased activity of protein:
- CYP1A (PMID 12659720)

The compound results in increased activity of protein:
- NQO1 (PMID 12659720)

Interactions in context:
- the compound inhibits the reaction [CYP1A protein affects the metabolism of Aflatoxin B1] (PMID 12659720)

Compound: Butylated Hydroxytoluene (MeSH D002084)
